OptFlux repository model iCA1273: Oxidative Phosphorylation
Organism: an organism that the file does not name
52 reactions and 94 genes.

- ADP [cytosol] + 4 H+ [periplasm] + Phosphate [cytosol] ⇌ ATP [cytosol] + H2O [cytosol] + 3 H+ [cytosol]. ATP synthase four protons for one ATP periplasm (EC 3.6.3.14), encoded by ((ECW_m4039 and ECW_m4040 and ECW_m4041) and (ECW_m4034 and ECW_m4035 and ECW_m4036 and ECW_m4037 and ECW_m4038)) or ((ECW_m4039 and ECW_m4040 and ECW_m4041) and (ECW_m4034 and ECW_m4035 and ECW_m4036 and ECW_m4037 and ECW_m4038) and ECW_m4042).
- gamma butyrobetainyl CoA + L Carnitine ⇌ L Carnitinyl CoA + gamma butyrobetaine in the cytosol. gamma butyrobetainyl CoA carnitine CoA transferase (EC 2.8.3.21), encoded by ECW_m0038.
- L Carnitinyl CoA ⇌ D carnitinyl CoA in the cytosol. carnitine CoA racemase (EC 5.1.1), encoded by ECW_m0036.
- L Carnitine + crotonobetainyl CoA ⇌ L Carnitinyl CoA + crotonobetaine in the cytosol. crotonobetainyl CoA carnitine CoA transferase (EC 2.8.3.21), encoded by ECW_m0038.
- L Carnitinyl CoA ⇌ crotonobetainyl CoA + H2O in the cytosol. Carnityl CoA dehydratse (EC 4.2.1.149), encoded by ECW_m0036.
- ATP + CoA + crotonobetaine → ADP + crotonobetainyl CoA + Phosphate in the cytosol. Crotonobetaine CoA Ligase, encoded by ECW_m0037.
- ATP + CoA + L Carnitine → ADP + L Carnitinyl CoA + Phosphate in the cytosol. Carnitine CoA Ligase, encoded by ECW_m0037.
- ATP + CoA + D Carnitine → ADP + D carnitinyl CoA + Phosphate in the cytosol. D Carnitine CoA Ligase, encoded by ECW_m0037.
- 2 H+ [cytosol] + 0.5 O2 [cytosol] + Ubiquinol 8 [cytosol] → H2O [cytosol] + 2 H+ [periplasm] + Ubiquinone 8 [cytosol]. cytochrome oxidase bd ubiquinol 8 2 protons periplasm, encoded by (ECW_m1088 and ECW_m1089) or (ECW_m0787 and ECW_m0788).
- 4 H+ [cytosol] + 0.5 O2 [cytosol] + Ubiquinol 8 [cytosol] → H2O [cytosol] + 4 H+ [periplasm] + Ubiquinone 8 [cytosol]. cytochrome oxidase bo3 ubiquinol 8 4 protons periplasm, encoded by ECW_m0501 and ECW_m0502 and ECW_m0503 and ECW_m0504.
- Formate [periplasm] + 2 H+ [cytosol] + Ubiquinone 8 [cytosol] → CO2 [cytosol] + H+ [periplasm] + Ubiquinol 8 [cytosol]. formate dehydrogenase quinone 8 periplasm, encoded by (ECW_m4201 and ECW_m4202 and ECW_m4203) or (ECW_m1602 and ECW_m1603 and ECW_m1604).
- Glycerol 3 phosphate + Ubiquinone 8 → Dihydroxyacetone phosphate + Ubiquinol 8 in the cytosol. glycerol 3 phosphate dehydrogenase ubiquinone 8, encoded by (ECW_m2435 and ECW_m2436 and ECW_m2437) or ECW_m3683.
- D Glucose [periplasm] + H2O [periplasm] + Ubiquinone 8 [cytosol] → D Gluconate [periplasm] + H+ [periplasm] + Ubiquinol 8 [cytosol]. Glucose dehydrogenase ubiquinone 8 as acceptor periplasm, encoded by ECW_m0895 or ECW_m0121.
- H2 [cytosol] + 2 H+ [cytosol] + Ubiquinone 8 [cytosol] → 2 H+ [periplasm] + Ubiquinol 8 [cytosol]. hydrogenase ubiquinone 8 2 protons periplasm, encoded by (ECW_m1082 and ECW_m1083 and ECW_m1084) or (ECW_m3268 and ECW_m3271) or (ECW_m2920 and ECW_m2921 and ECW_m2922 and ECW_m2923 and ECW_m2924 and ECW_m2925).
- D Lactate + Ubiquinone 8 → Pyruvate + Ubiquinol 8 in the cytosol. D lactate dehydrogenase, encoded by ECW_m2335.
- H2O + Pyruvate + Ubiquinone 8 → Acetate + CO2 + Ubiquinol 8 in the cytosol. pyruvate oxidase, encoded by ECW_m0980.
- L Lactate + Ubiquinone 8 → Pyruvate + Ubiquinol 8 in the cytosol. L Lactate dehydrogenase ubiquinone (EC 1.1.2.3), encoded by ECW_m3884.
- 4 H+ [cytosol] + Nicotinamide adenine dinucleotide reduced [cytosol] + Ubiquinone 8 [cytosol] → 3 H+ [periplasm] + NAD+ [cytosol] + Ubiquinol 8 [cytosol]. NADH dehydrogenase ubiquinone 8 3 protons periplasm (EC 1.6.5.3), encoded by ECW_m2464 and ECW_m2465 and ECW_m2466 and ECW_m2467 and ECW_m2468 and ECW_m2469 and ECW_m2470 and ECW_m2471 and ECW_m2472 and ECW_m2473 and ECW_m2474 and ECW_m2475 and ECW_m2476.
- H+ + Nicotinamide adenine dinucleotide reduced + Ubiquinone 8 → NAD+ + Ubiquinol 8 in the cytosol. NADH dehydrogenase ubiquinone 8, encoded by ECW_m1217.
- H+ + Nicotinamide adenine dinucleotide phosphate reduced + Ubiquinone 8 → NADP+ + Ubiquinol 8 in the cytosol. NADPH Quinone Reductase Ubiquinone 8, encoded by ECW_m3294.
- NAD+ + Nicotinamide adenine dinucleotide phosphate reduced → Nicotinamide adenine dinucleotide reduced + NADP+ in the cytosol. NAD transhydrogenase (EC 1.6.1.1, 1.6.1.2, 1.6.1.3), encoded by ECW_m4319 or (ECW_m1767 and ECW_m1768).
- 2 H+ [cytosol] + Nitrate [cytosol] + Ubiquinol 8 [cytosol] → H2O [cytosol] + 2 H+ [periplasm] + Nitrite [cytosol] + Ubiquinone 8 [cytosol]. Nitrate reductase Ubiquinol 8 periplasm, encoded by (ECW_m1593 and ECW_m1594 and ECW_m1595 and ECW_m1596) or (ECW_m1317 and ECW_m1318 and ECW_m1319 and ECW_m1320).
- 5 H+ + 3 Nicotinamide adenine dinucleotide reduced + Nitrite → 2 H2O + 3 NAD+ + Ammonium in the cytosol. nitrite Reductase NADH (EC 1.7.1.15, 1.7.1.4), encoded by ECW_m3621 and ECW_m3622.
- ATP + Diphosphate ⇌ ADP + Inorganic triphosphate in the cytosol. polyphosphate kinase, encoded by ECW_m2724.
- ATP + Phosphate ⇌ ADP + Diphosphate in the cytosol. polyphosphate kinase, encoded by ECW_m2724.
- 2 O2 + Ubiquinol 8 → 2 H+ + 2 Superoxide anion + Ubiquinone 8 in the cytosol. quinol monooxygenase Ubiquinol 8, encoded by ECW_m3295.
- Ubiquinone 8 + Succinate → Fumarate + Ubiquinol 8 in the cytosol. succinate dehydrogenase irreversible, encoded by ECW_m0776 and ECW_m0777 and ECW_m0778 and ECW_m0779.
- 2 H+ [periplasm] + Nicotinamide adenine dinucleotide reduced [cytosol] + NADP+ [cytosol] → 2 H+ [cytosol] + NAD+ [cytosol] + Nicotinamide adenine dinucleotide phosphate reduced [cytosol]. NAD P transhydrogenase periplasm (EC 1.6.1.1), encoded by ECW_m1767 and ECW_m1768.
- H+ + Nicotinamide adenine dinucleotide phosphate reduced + Oxidized thioredoxin → NADP+ + Reduced thioredoxin in the cytosol. thioredoxin reductase NADPH (EC 1.6.4.5, 1.8.1.9), encoded by (ECW_m4079 and (ECW_m0998 and ECW_m0998)) or ECW_m2811.
- 2 H+ [cytosol] + Menaquinol 8 [cytosol] + 0.5 O2 [cytosol] → H2O [cytosol] + 2 H+ [periplasm] + Menaquinone 8 [cytosol]. cytochrome oxidase bd menaquinol 8 2 protons periplasm, encoded by ECW_m1088 and ECW_m1089.
- Formate [periplasm] + 2 H+ [cytosol] + Menaquinone 8 [cytosol] → CO2 [cytosol] + H+ [periplasm] + Menaquinol 8 [cytosol]. Formate Dehydrogenase menaquinone 8 periplasm, encoded by (ECW_m1602 and ECW_m1603 and ECW_m1604) or (ECW_m4201 and ECW_m4202 and ECW_m4203).
- Dimethyl sulfoxide + Menaquinol 8 → Dimethyl sulfide + H2O + Menaquinone 8 in the cytosol. Dimethyl sulfoxide reductase Menaquinol 8, encoded by (ECW_m1752 and ECW_m1753 and ECW_m1754 and ECW_m1755) or (ECW_m1004 and ECW_m1005 and ECW_m1006).
- Glycerol 3 phosphate + Menaquinone 8 → Dihydroxyacetone phosphate + Menaquinol 8 in the cytosol. glycerol 3 phosphate dehydrogenase menaquinone 8, encoded by ECW_m2435 and ECW_m2436 and ECW_m2437.
- Dimethyl sulfoxide [periplasm] + Menaquinol 8 [cytosol] → Dimethyl sulfide [periplasm] + H2O [periplasm] + Menaquinone 8 [cytosol]. Dimethyl sulfoxide reductase Menaquinol 8 periplasm, encoded by ECW_m2048 and ECW_m2049.
- H2 [cytosol] + 2 H+ [cytosol] + Menaquinone 8 [cytosol] → 2 H+ [periplasm] + Menaquinol 8 [cytosol]. Hydrogenase menaquinone8 2 protons periplasm, encoded by (ECW_m1082 and ECW_m1083 and ECW_m1084) or (ECW_m3268 and ECW_m3271).
- 2 H+ [cytosol] + Menaquinol 8 [cytosol] + Nitrate [cytosol] → H2O [cytosol] + 2 H+ [periplasm] + Menaquinone 8 [cytosol] + Nitrite [cytosol]. Nitrate reductase Menaquinol 8 periplasm, encoded by (ECW_m1593 and ECW_m1594 and ECW_m1595 and ECW_m1596) or (ECW_m1317 and ECW_m1318 and ECW_m1319 and ECW_m1320).
- L Lactate + Menaquinone 8 → Menaquinol 8 + Pyruvate in the cytosol. L Lactate dehydrogenase menaquinone (EC 1.1.2.3), encoded by ECW_m3884.
- Menaquinol 8 + 2 O2 → 2 H+ + Menaquinone 8 + 2 Superoxide anion in the cytosol. quinol monooxygenase menaquinol 8, encoded by ECW_m3295.
- H+ + Menaquinone 8 + Nicotinamide adenine dinucleotide reduced → Menaquinol 8 + NAD+ in the cytosol. NADH dehydrogenase menaquinone 8 0 protons, encoded by ECW_m1217.
- H+ + Menaquinol 8 + Trimethylamine N oxide → H2O + Menaquinone 8 + trimethylamine in the cytosol. Trimethylamine N oxide reductase menaquinol 8, encoded by (ECW_m1752 and ECW_m1753 and ECW_m1754 and ECW_m1755) or (ECW_m1004 and ECW_m1005 and ECW_m1006).
- 4 H+ [cytosol] + Menaquinone 8 [cytosol] + Nicotinamide adenine dinucleotide reduced [cytosol] → 3 H+ [periplasm] + Menaquinol 8 [cytosol] + NAD+ [cytosol]. NADH dehydrogenase menaquinone 8 3 protons periplasm (EC 1.6.5.3), encoded by ECW_m2464 and ECW_m2465 and ECW_m2466 and ECW_m2467 and ECW_m2468 and ECW_m2469 and ECW_m2470 and ECW_m2471 and ECW_m2472 and ECW_m2473 and ECW_m2474 and ECW_m2475 and ECW_m2476.
- H+ [periplasm] + Menaquinol 8 [cytosol] + Trimethylamine N oxide [periplasm] → H2O [periplasm] + Menaquinone 8 [cytosol] + trimethylamine [periplasm]. Trimethylamine N oxide reductase menaquinol 8 periplasm, encoded by (ECW_m2048 and ECW_m2049) or (ECW_m1106 and ECW_m1107).
- H+ + Menaquinone 8 + Nicotinamide adenine dinucleotide phosphate reduced → Menaquinol 8 + NADP+ in the cytosol. NADPH Quinone Reductase Menaquinone 8, encoded by ECW_m3294.
- 2 Demethylmenaquinol 8 + Dimethyl sulfoxide → 2 Demethylmenaquinone 8 + Dimethyl sulfide + H2O in the cytosol. Dimethyl sulfoxide reductase Demethylmenaquinol 8, encoded by ECW_m1004 and ECW_m1005 and ECW_m1006.
- 2 Demethylmenaquinone 8 + Glycerol 3 phosphate → 2 Demethylmenaquinol 8 + Dihydroxyacetone phosphate in the cytosol. glycerol 3 phosphate dehydrogenase demethylmenaquinone 8 (EC 1.1.99.5), encoded by ECW_m2435 and ECW_m2436 and ECW_m2437.
- 2 Demethylmenaquinol 8 [cytosol] + Dimethyl sulfoxide [periplasm] → 2 Demethylmenaquinone 8 [cytosol] + Dimethyl sulfide [periplasm] + H2O [periplasm]. Dimethyl sulfoxide reductase Demethylmenaquinol 8 periplasm, encoded by ECW_m2048 and ECW_m2049.
- 2 Demethylmenaquinone 8 [cytosol] + H2 [cytosol] + 2 H+ [cytosol] → 2 Demethylmenaquinol 8 [cytosol] + 2 H+ [periplasm]. Hydrogenase Demethylmenaquinone 8 2 protons periplasm (EC 1.18.99.1), encoded by (ECW_m1082 and ECW_m1083 and ECW_m1084) or (ECW_m3268 and ECW_m3271).
- 2 Demethylmenaquinol 8 + H+ + Trimethylamine N oxide → 2 Demethylmenaquinone 8 + H2O + trimethylamine in the cytosol. Trimethylamine N oxide reductase demethylmenaquinol 8, encoded by ECW_m1004 and ECW_m1005 and ECW_m1006.
- 2 Demethylmenaquinone 8 [cytosol] + 4 H+ [cytosol] + Nicotinamide adenine dinucleotide reduced [cytosol] → 2 Demethylmenaquinol 8 [cytosol] + 3 H+ [periplasm] + NAD+ [cytosol]. NADH dehydrogenase demethylmenaquinone 8 3 protons periplasm (EC 1.6.5.3), encoded by ECW_m2464 and ECW_m2465 and ECW_m2466 and ECW_m2467 and ECW_m2468 and ECW_m2469 and ECW_m2470 and ECW_m2471 and ECW_m2472 and ECW_m2473 and ECW_m2474 and ECW_m2475 and ECW_m2476.
- 2 Demethylmenaquinol 8 [cytosol] + H+ [periplasm] + Trimethylamine N oxide [periplasm] → 2 Demethylmenaquinone 8 [cytosol] + H2O [periplasm] + trimethylamine [periplasm]. Trimethylamine N oxide reductase demethylmenaquinol 8 periplasm, encoded by (ECW_m2048 and ECW_m2049) or (ECW_m1106 and ECW_m1107).
- 2 Demethylmenaquinone 8 + H+ + Nicotinamide adenine dinucleotide reduced → 2 Demethylmenaquinol 8 + NAD+ in the cytosol. NADH dehydrogenase demethylmenaquinone 8 0 protons, encoded by ECW_m1217.
- 2 Demethylmenaquinone 8 + H+ + Nicotinamide adenine dinucleotide phosphate reduced → 2 Demethylmenaquinol 8 + NADP+ in the cytosol. NADPH Quinone Reductase 2 Demethylmenaquinone 8, encoded by ECW_m3294.